Curated chemical-gene interactions, Comparative Toxicogenomics Database
Organism: Macaca fuscata

Interactions in context:
- CYP1A2 protein affects the metabolism of the compound (PMID 15766918)

Compound: Phenacetin (MeSH D010615)
